Text mining of the figure suggests these Homo sapiens genes: COMMD1, RAB5A, BAX, SOD1, CASP9, CASP8, CASP3

Caption: Model of molecular mechanism of CIGB‐552. CIGB‐552 penetrates the cell by transduction and/or endocytosis, it interacts with COMMD1 stabilizing it, preventing its ubiquitination and proteasomal degradation, and inducing its nuclear translocation. Once in the nucleus, COMMD1 inhibits the NF‐κB transcriptional activity leading eventually to a process of apoptosis. In the cytosol, the complex COMMD1–CIGB‐552 activates the apoptotic pathway through oxidative stress, the modulation of Bax/Bcl‐2 ratio, and the activation of Caspase 8 and Caspase 9. Red arrows indicate inhibition, and green arrows indicate activation. PS, phosphatidylserine; C, cytochrome C
Paper: Antitumour peptide based on a protein derived from the horseshoe crab: CIGB‐552 a promising candidate for cancer therapy. Brizaida Oliva Arguelles, et al. Br J Pharmacol. 2020 Aug;177(16):3625-3634. PMC7393197, F3
Pathway figure: Antitumour peptide based on a protein derived from the horseshoe crab: CIGB‐552 a promising candidate for cancer therapy
